Thiamine diphosphate biosynthesis in Leptospira biflexa serovar Patoc (strain Patoc 1 / Ames)

Class: Cofactor biosynthesis

Sub-pathway: 4-methyl-5-(2-phosphoethyl)-thiazole from 5-(2-hydroxyethyl)-4-methylthiazole
Step 1 of 1: Hydroxyethylthiazole kinase, gene thiM (LBF_2630), UniProt B0SE82, EC 2.7.1.50
  5-(2-hydroxyethyl)-4-methylthiazole + ATP = 4-methyl-5-(2-phosphooxyethyl)-thiazole + ADP + H(+) [RHEA:24212]
  Cofactors: Mg(2+)
  Evidence for the pathway: by sequence model

Sub-pathway: thiamine phosphate from 4-amino-2-methyl-5-diphosphomethylpyrimidine and 4-methyl-5-(2-phosphoethyl)-thiazole
Step 1 of 1: Thiamine-phosphate synthase, gene thiE (LBF_2631), UniProt B0SE83, EC 2.5.1.3
  2-[(2R,5Z)-2-carboxy-4-methylthiazol-5(2H)-ylidene]ethyl phosphate + 4-amino-2-methyl-5-(diphosphooxymethyl)pyrimidine + 2 H(+) = thiamine phosphate + CO2 + diphosphate [RHEA:47844]
  2-(2-carboxy-4-methylthiazol-5-yl)ethyl phosphate + 4-amino-2-methyl-5-(diphosphooxymethyl)pyrimidine + 2 H(+) = thiamine phosphate + CO2 + diphosphate [RHEA:47848]
  4-methyl-5-(2-phosphooxyethyl)-thiazole + 4-amino-2-methyl-5-(diphosphooxymethyl)pyrimidine + H(+) = thiamine phosphate + diphosphate [RHEA:22328]
  Cofactors: Mg(2+)
  Function: Condenses 4-methyl-5-(beta-hydroxyethyl)thiazole monophosphate (THZ-P) and 2-methyl-4-amino-5-hydroxymethyl pyrimidine pyrophosphate (HMP-PP) to form thiamine monophosphate (TMP).
  Evidence for the pathway: by sequence model
